Pathway: coenzyme A biosynthesis
Organism: Pseudomonas syringae pv. syringae (strain B728a)

Class: Cofactor biosynthesis

Sub-pathway: CoA from (R)-pantothenate
Step 1 of 5: Type III pantothenate kinase, gene coaX (Psyr_4563), UniProt Q4ZMM9, EC 2.7.1.33
  (R)-pantothenate + ATP = (R)-4'-phosphopantothenate + ADP + H(+) [RHEA:16373]
  Cofactors: NH4(+), K(+)
  Location: Cytoplasm
  Function: Catalyzes the phosphorylation of pantothenate (Pan), the first step in CoA biosynthesis.
  Evidence for the pathway: by sequence model
Step 4 of 5: Phosphopantetheine adenylyltransferase, gene coaD (Psyr_4758), UniProt Q4ZM37, EC 2.7.7.3
  (R)-4'-phosphopantetheine + ATP + H(+) = 3'-dephospho-CoA + diphosphate [RHEA:19801]
  Cofactors: Mg(2+)
  Location: Cytoplasm
  Evidence for the pathway: by sequence model
Step 5 of 5: Dephospho-CoA kinase, gene coaE (Psyr_0795), UniProt Q4ZYB9, EC 2.7.1.24
  3'-dephospho-CoA + ATP = ADP + CoA + H(+) [RHEA:18245]
  Location: Cytoplasm
  Evidence for the pathway: by sequence model
